Relations of Homo sapiens SLC22A13 in Recon X, through Pathway Commons
Pathway Commons derived these pairs by rule from the database's reactions. Any PMIDs belong to those reactions, and may not test the pair.

SLC22A13 catalyses a step that precedes the step catalysed by PNP [PMID 15728713, 18411268].
SLC22A13 controls transport of the chemical Nicotinate [PMID 15728713, 18411268]; Nicotinic acid [PMID 15728713, 18411268].